Identifying individualized risk subpathways reveals pan-cancer molecular classification based on multi-omics data
Identifying individualized risk subpathways reveals pan-cancer molecular classification based on multi-omics data. Yanjun Xu, et al. Comput Struct Biotechnol J. 2022;20:838-849. PMC8842010, F6

Five subpathway regions that tend to dysregulate in individuals of C1 (Proteoglycans in cancer), C2 (cell cycle), C4 (MAPK signaling pathway), C5 (WNT signaling pathway) and C11 (Rap1 signaling pathway, cell cycle). (A) Pies are genes involved in subpathways that tend to dysregulate in individuals of C11 subtype and cyclic annular are genes involved in subpathways that tend to dysregulate in individuals of other subtypes. The colors in pies and circles represents somatic mutation frequency (red), CNV frequency (blue) and gene expression activity (green) of the gene in the corresponding subtype, respectively. (B) Significantly dysregulated genes at different omics level among individuals of different subtypes. If the dysregulated (mutation, CNV or differently expressed) frequency of one gene (involved in subtype specifically dysregulated subpathway) rank top 1% across the subtype individuals, it is defined as significantly dysregulated gene. Genes with z-test Pvalue < 0.01 are regarded as differently expressed in individual. Different markers are painted in prasinous (differently expressed), pink (mutation) and lightblue (CNV). (For interpretation of the references to colour in this figure legend, the reader is referred to the web version of this article.)

Automatic matches of the figure's words to Homo sapiens gene names (unchecked): HPSE, DAAM1, IQGAP1, BRAF, ELK1, YWHAZ, CDK1, AR, CDC25C, PKMYT1, APC, TP53, PRKDC, CTNNB1, MAK, CREBBP, EP300, FLNA, MECOM, SMAD4, NLK, FLNC, JUND, MYC, MYT1, CCND1, VANGL2
